A KEGG ortholog group

[Reactions catalysed]
dTDP-L-rhamnose + NADP+ <=> dTDP-4-dehydro-beta-L-rhamnose + NADPH + H+ (R02777)
dTDP-4-oxo-6-deoxy-D-glucose <=> dTDP-4-dehydro-beta-L-rhamnose (R06514)

[Pathways]
Streptomycin biosynthesis (map00521)
Polyketide sugar unit biosynthesis (map00523)
O-Antigen nucleotide sugar biosynthesis (map00541)
Metabolic pathways (map01100)
Biosynthesis of secondary metabolites (map01110)
Biosynthesis of nucleotide sugars (map01250)

[Modules]
dTDP-L-Rha biosynthesis, Glc-1P => dTDP-L-Rha (M00793)

[Functional classification]
Enzymes > 1. Oxidoreductases > 1.1  Acting on the CH-OH group of donors > 1.1.1  With NAD+ or NADP+ as acceptor > 1.1.1.133  dTDP-4-dehydrorhamnose reductase
Enzymes > 5. Isomerases > 5.1  Racemases and epimerases > 5.1.3  Acting on carbohydrates and derivatives > 5.1.3.13  dTDP-4-dehydrorhamnose 3,5-epimerase

The ortholog described above: dTDP-4-dehydrorhamnose 3,5-epimerase/reductase
KEGG ortholog K23987
Symbol: rfbCD, rmlCD
EC: 5.1.3.13, 1.1.1.133

[Cross-references]
COG: COG1898 COG1091
GO: 0008830 0008831
